Pathway figure: Transcriptional response of the HOG pathway in NOX to overexpression of the NADH oxidase
Paper: Overexpression of a Water-Forming NADH Oxidase Improves the Metabolism and Stress Tolerance of Saccharomyces cerevisiae in Aerobic Fermentation. Xinchi Shi, et al. Front Microbiol. 2016;7:1427. PMC5020133, F8
Automatic matches of the figure's words to Homo sapiens gene names (unchecked): CDC42

Caption: Transcriptional response of the HOG pathway in NOX to overexpression of the NADH oxidase. Log2 expression ratios are presented in boxes (left box: CMP vs. NMP; right box: CEP vs. NEP). Genes upregulated in NOX vs. CON are indicated in red, those downregulated in NOX vs. CON are indicated in green. Msb2: transmembrane transporter; Hkr1: transmembrane transporter; Sho1: osmosensor; Cdc42: cell division control protein; Cdc24: cell division control protein; Ste50: bZIP factor; Ste20: mitogen-activated protein kinase kinase kinase kinase; Ste11: mitogen-activated protein kinase kinase kinase; Sln1: sensor histidine kinase; Ypd1: phosphorelay intermediate protein; Ssk1: response regulator; Ssk2: mitogen-activated protein kinase kinase kinase; Ssk22: mitogen-activated protein kinase kinase kinase; Pbs2: mitogen-activated protein kinase kinase; Hog1: mitogen-activated protein kinase; Rck2: serine/threonine protein kinase; Sko1: cAMP response element-binding protein; Smp1: MADS-box transcription factor; Msn2: zinc finger protein; Msn4: zinc finger protein; Hot1: transcription factor.
